Kinetic measurements of one enzymatic reaction
Homo sapiens: kynurenine---oxoglutarate transaminase (EC 2.6.1.7), AADAT (Q8N5Z0). Source: Substrate specificity and structure of human aminoadipate aminotransferase/kynurenine aminotransferase II (PMID 18620547).
  forward direction; cofactor Pyridoxal phosphate; rate law Michaelis-Menten; recombinant; pH 7.4, 37 °C; kcat 2.508 ± 0.2267 s^-1, concentration(L-Kynurenine) 0.01 M, kcat/Km(2-Oxoleucine) 756.7 M^-1 s^-1, concentration(Pyridoxal phosphate) 4e-05 M, concentration(2-Oxoleucine) 0.00047 to 0.06 M, Km(2-Oxoleucine) 0.0033 ± 0.0008 M, concentration(unknown compound) 0.04 mg/ml

Reaction: L-Kynurenine + 2-Oxoleucine <-> Unknown + 4-(2-Aminophenyl)-2,4-dioxobutanoate (SABIO-RK)
MetaNetX Reaction: MNXR132497